CEP192 (Homo sapiens): relations recorded in PhosphoSitePlus

CEP192 has its phosphorylation controlled by PLK1 [PMID 26012549].